Pathway figure: Core pathway for anthocyanin biosynthesis
Paper: Infiltration-RNAseq: transcriptome profiling of Agrobacterium-mediated infiltration of transcription factors to discover gene function and expression networks in plants. Donna M. Bond, et al. Plant Methods. 2016;12:41. PMC5069895, F3
Text mining of the figure suggests these Homo sapiens genes: GSTM3, GSTM4, GSTA2, GSTA4, GSTA1, GSTM2, GSTA3, GSTZ1, GSTM1, GSTA5, GSTO1, GSTT2, GSTM5, GSTK1, GSTT2B, GSTO2, GSTP1, LYST

Caption: The core pathway for anthocyanin biosynthesis. The general phenylpropanoid pathway is catalysed by phenylalanine ammonia lyase (PAL), cinnamate 4-hydroxylase (C4H) and 4-coumaroyl CoA ligase (4CL). Enzymes involved in flavonoid biosynthesis are chalcone synthase (CHS), chalcone isomerase (CHI), flavanone 3-hydroxylase (F3H), flavanone 3′-hydroxylase (F3′H) and flavanone 3′5′-hydroxylase (F3′5′H), which produce dihydroflavanols: dihydrokaempferol (DHK), dihydroquercetin (DHQ) and dihydromyricetin (DHM), respectively. Anthocyanins are synthesized by dihydroflavanol 4-reductase (DFR) and anthocyanin synthase (ANS), and stabilised by 3-glucosyl-transferase (3GT), 3-rhamnosyl transferase (3RT), 5-glucosyl transferase (5GT) and anthocyanin acyl transferase (AT). Biosynthetic genes identified as being significantly differentially expressed (P value <0.05) are in blue; numbers in green are the fold change of expression observed for each differentially expressed gene between Control and LAP1 conditions (Additional file : Table S1); green upward arrow represents upregulation; Asterisk multiple isoforms of genes encoding these enzymes are upregulated
